MNXR104134: reaction in the MetaNetX namespace

Reaction: 4 CMP + S4l2n2cdl4n4m2masn = 4 CMP-N-acetyl-beta-neuraminate + L2n2cdl4n4m2masn
Not balanced or not checked.
Compounds:
- CMP (MNXM1103302; chebi:60377), C9H12N3O8P, charge -2, SMILES NC1=NC(=O)N([C@@H]2O[C@H](COP(=O)([O-])[O-])[C@@H](O)[C@H]2O)C=C1
- S4l2n2cdl4n4m2masn (MNXM165137; biggM:s4l2n2cdl4n4m2masn)
- CMP-N-acetyl-beta-neuraminate (MNXM1103953; chebi:57812), C20H29N4O16P, charge -2, SMILES CC(=O)N[C@H]1[C@H]([C@H](O)[C@H](O)CO)O[C@](OP(=O)([O-])OC[C@H]2O[C@@H](N3C=CC(N)=NC3=O)[C@H](O)[C@@H]2O)(C(=O)[O-])C[C@@H]1O
- L2n2cdl4n4m2masn (MNXM164879; biggM:l2n2cdl4n4m2masn)

The same reaction in each source database:
- BiGG S23TN18g: 4 H+ + 4 CMP C9H12N3O8P + S4l2n2cdl4n4m2masn[g] = 4 CMP-N-acetylneuraminate + L2n2cdl4n4m2masn[g]
